MNXR134169: deoxynucleoside kinase

Reaction: CTP + thymidine = dTMP + CDP
Not balanced or not checked.
Compounds:
- CTP (MNXM1103718; chebi:37563), C9H12N3O14P3, charge -4, SMILES NC1=NC(=O)N([C@@H]2O[C@H](COP(=O)([O-])OP(=O)([O-])OP(=O)([O-])[O-])[C@@H](O)[C@H]2O)C=C1
- thymidine (MNXM420; chebi:17748), C10H14N2O5, charge 0, SMILES CC1=CN([C@H]2C[C@H](O)[C@@H](CO)O2)C(=O)NC1=O
- dTMP (MNXM257; chebi:63528), C10H13N2O8P, charge -2, SMILES CC1=CN([C@H]2C[C@H](O)[C@@H](COP(=O)([O-])[O-])O2)C(=O)NC1=O
- CDP (named as in the source reaction)
EC numbers: 2.7.1.145 (deoxynucleoside kinase); 2.7.1.21 (thymidine kinase)

The same reaction in each source database:
- SABIO-RK 9984: CTP + Thymidine = dTMP + CDP
